Pathway: AMP biosynthesis via salvage pathway
Organism: Borreliella afzelii (strain PKo) (Borrelia afzelii)

Class: Purine metabolism

Sub-pathway: AMP from adenine
Step 1 of 1: Adenine phosphoribosyltransferase, gene apt (BAPKO_0826), UniProt Q0SM77, EC 2.4.2.7
  AMP + diphosphate = 5-phospho-alpha-D-ribose 1-diphosphate + adenine [RHEA:16609]
  Location: Cytoplasm
  Evidence for the pathway: by sequence model
